EC 3.1.3.105: N-acetyl-D-muramate 6-phosphate phosphatase (BRENDA)
MetaCyc pathways: peptidoglycan recycling II

Protein:
- mupP (Q88M11); Pseudomonas putida, Pseudomonas putida DSM 6125 [Borisova 2017, Unsleber 2017]

Natural substrates and products:
- N-acetyl-D-muramate 6-phosphate + H2O -> N-acetyl-D-muramate + phosphate; Pseudomonas putida [Unsleber 2017]

Substrates and products:
- neither alpha-1-phosphorylated N-acetyl-D-muramate, N-acetyl-D-glucose, or D-glucose nor glucosamine 6-phosphate or D-glucose 6-phosphate is used as a substrate; Pseudomonas putida [Unsleber 2017]
- no substrates: N-acetyl-D-muramate 1-phosphate, N-acetyl-D-glucosamine 6-phosphate, N-acetyl-D-glucosamine 1-phosphate, N-acetyl-D-glucosamine, D-glucose, D-glucosamine 6-phosphate, glucose 6-phosphate; Pseudomonas putida, Pseudomonas putida DSM 6125 [Borisova 2017]
- N-acetyl-D-glucosamine 6-phosphate + H2O -> N-acetyl-D-glucosamine + phosphate; Pseudomonas putida [Unsleber 2017]
- N-acetyl-D-muramate 6-phosphate + H2O -> N-acetyl-D-muramate + phosphate; Pseudomonas putida, Pseudomonas putida DSM 6125 [Borisova 2017]

Metals and ions:
- Mg2+ (10 mM used in assay conditions); Pseudomonas putida [Unsleber 2017]
- Mg2+ (very low activity in absence of Mg2+, 16fold increase in activity in presence of 10 mM Mg2+); Pseudomonas putida [Borisova 2017]

KM:
- 0.31 mM for N-acetyl-D-muramate 6-phosphate (at pH 7.6 and 22°C); Pseudomonas putida [Unsleber 2017]
- 0.31 mM for N-acetyl-D-muramate 6-phosphate (pH 7.6, 22°C); Pseudomonas putida [Borisova 2017]

kcat:
- 0.88 s-1 for N-acetyl-D-muramate 6-phosphate (at pH 7.6 and 22°C); Pseudomonas putida [Unsleber 2017]
- 0.88 s-1 for N-acetyl-D-muramate 6-phosphate (pH 7.6, 22°C); Pseudomonas putida [Borisova 2017]

kcat/KM:
- 2.84 mM-1 s-1 for N-acetyl-D-muramate 6-phosphate (at pH 7.6 and 22°C); Pseudomonas putida [Unsleber 2017]
- 2.84 mM-1 s-1 for N-acetyl-D-muramate 6-phosphate (pH 7.6, 22°C); Pseudomonas putida [Borisova 2017]

Function:
- physiological function (enzyme is part of the anabolic recycling pathway of Pseudomonas species and specifically converts MurNAc 6-phosphate to MurNAc. A MupP mutant is highly susceptible to fosfomycin, accumulates large amounts of MurNAc 6-phosphate, and shows lower levels of UDP-MurNAc than wild-type cells); Pseudomonas putida [Borisova 2017]

Subunits:
- x * 25890, calculated from amino acid sequence; Pseudomonas putida [Unsleber 2017]
- x * 25890, calculated, recombinant His-tagged protein; Pseudomonas putida [Borisova 2017]

pH optimum:
- 6-9; Pseudomonas putida [Unsleber 2017]
- 7.6 (assay at); Pseudomonas putida [Borisova 2017]

pH range:
- 4-10 (at pH 4.0 and pH 10.0, the enzyme activity is 40 and 60%, respectively, of the maximum); Pseudomonas putida [Unsleber 2017]
- 6-9; Pseudomonas putida [Borisova 2017]

Temperature optimum:
- 45 °C; Pseudomonas putida [Borisova 2017, Unsleber 2017]

Thermal stability:
- 22 °C (40 min, 10% loss of activity); Pseudomonas putida [Borisova 2017]
- 22-45 °C (the recombinant enzyme loses about 10% of its activity at 22°C and 70% at 37°C within 40 min and is completely inactivated within 40 min at 45°C. About 50% of its activity remain at 22°C, and about 85% of its activity remain at 37°C); Pseudomonas putida [Unsleber 2017]
- 37 °C (40 min, 70% loss of activity); Pseudomonas putida [Borisova 2017]
- 45 °C (40 min, complete inactivation); Pseudomonas putida [Borisova 2017]

Stability:
- the long-term stability of the enzyme in solution at -80°C is increased by the addition of 20% (v/v) glycerol; Pseudomonas putida [Unsleber 2017]

Cloning:
- expressed in Escherichia coli BL21(DE3) cells; Pseudomonas putida [Unsleber 2017]
- expression in Escherichia coli; Pseudomonas putida [Borisova 2017]

Purification:
- Ni-NTA column chromatography and Superdex 200 gel filtration; Pseudomonas putida [Unsleber 2017]

Names used:
- mupP; Pseudomonas putida [Borisova 2017, Unsleber 2017]
- MurNAc 6P phosphatase; Pseudomonas putida [Unsleber 2017]
- N-acetylmuramic acid 6-phosphate phosphatase; Pseudomonas putida [Borisova 2017, Unsleber 2017]

References:
[Borisova 2017] Borisova, M.; Gisin, J.; Mayer, C. The N-acetylmuramic acid 6-phosphate phosphatase MupP completes the Pseudomonas peptidoglycan recycling pathway leading to intrinsic fosfomycin resistance (2017), mBio, 8, e00092 .
[Unsleber 2017] Unsleber, S.; Borisova, M.; Mayer, C. Enzymatic synthesis and semi-preparative isolation of N-acetylmuramic acid 6-phosphate (2017), Carbohydr. Res., 445, 98-103 .